Automatic matches of the figure's words to Homo sapiens gene names (unchecked): SRC, LATS1, LATS2, TEAD4, TEAD2, TEAD1, TEAD3, RHO, AXL, MST1, MAP4K4, MAP4K3, MAP4K5, MAP4K1, MAP4K2, SAV1

Caption: A schematic representation of the ON and OFF state of the Hippo pathway. The activation of the Hippo pathway leads to YAP phosphorylation and its subsequent sequestration and degradation. By contrast, the inactivation of the Hippo pathway allows YAP to enter the nucleus in order to interact with TEAD1–4 and activate their target genes. See text for details. The membrane image and DNA double helix are adapted from Servier Medical Art (smart.servier.com (accessed on 4 May 2017)) licensed under a Creative Commons Attribution 3.0 Unported License (SMART-Servier Medical ART. Available online: https://smart.servier.com/ (accessed on 4 May 2017)).
Paper: Crosstalk between the Hippo Pathway and the Wnt Pathway in Huntington’s Disease and Other Neurodegenerative Disorders. Pasquale Sileo, et al. Cells. 2022 Nov;11(22):3631. PMC9688160, F1
Pathway figure: Crosstalk between the Hippo Pathway and the Wnt Pathway in Huntington’s Disease and Other Neurodegenerative Disorders
